Ergosterol synthesis pathway, showing target points for the main inhibitors
Disruption of Intracellular Calcium Homeostasis as a Therapeutic Target Against Trypanosoma cruzi. Gustavo Benaim, et al. Front Cell Infect Microbiol. 2020;10:46. PMC7040492, F4

Schematic representation of the ergosterol synthesis pathway, showing target points for the main inhibitors.
